a [reduced DsbD protein] (cpd48995) in ModelSEED biochemistry

formula C10H15N4O4R4S2, charge 1; SMILES *[NH2+][C@@H](CS)C(=O)N[C@@H](*)C(=O)N[C@@H](*)C(=O)N[C@@H](CS)C(*)=O

Synonyms: thiol-disulfide exchange protein DsbDreduced

MetaCyc a-reduced-DsbD-protein

Formed in:
- a CcmG protein with reduced cysteine residues [outside] + an [oxidized DsbD protein] [inside] <=> a CcmG protein with an internal disulfide bridge [outside] + a [reduced DsbD protein] [inside] (rxn57343)
- Protein-Dithiols [outside] + an [oxidized DsbD protein] [inside] <=> Protein-Disulfides [outside] + a [reduced DsbD protein] [inside] (rxn57348)
- a [protein disulfide isomerase] with reduced L-cysteine residues + an [oxidized DsbD protein] <=> a [protein disulfide isomerase] carrying a disulfide bond + a [reduced DsbD protein] (rxn57441)
Consumed in:
- a [reduced DsbD protein] [inside] + an [oxidized DsbG protein] [outside] <=> a [reduced DsbG protein] [outside] + an [oxidized DsbD protein] [inside] (rxn57337)
- an oxidized thioredoxin 1 [inside] + a [reduced DsbD protein] [outside] <=> a reduced thioredoxin 1 [inside] + an [oxidized DsbD protein] [outside] (rxn57341)
- a [reduced DsbD protein] [inside] + an [oxidized DsbC protein] [outside] <=> a [reduced DsbC protein] [outside] + an [oxidized DsbD protein] [inside] (rxn57342)
- Ox-Thioredoxin [inside] + a [reduced DsbD protein] [outside] <=> Red-Thioredoxin [inside] + an [oxidized DsbD protein] [outside] (rxn57347)